microRNA: hsa-miR-223-3p
Species: Mus musculus
Database: miRTarBase
Content: experimentally tested microRNA to target interactions; genes are those of the organism named

Repressed targets with strong evidence (3):
- Arid4b (AT-rich interaction domain 4B): Luciferase reporter assay, qRT-PCR, Other; PMID 21305051
- Il6 (interleukin 6): Luciferase reporter assay, qRT-PCR, Other; PMID 21305051
- Lpin2 (lipin 2): Luciferase reporter assay, qRT-PCR, Other; PMID 21305051

Weak evidence from HITS-CLIP聽, PMID 24038734 (1):
Ankrd69
